SGSH (Homo sapiens): relations recorded in Recon X
The pairs below are inferred automatically from reactions and complexes. Any citations are for those, not for the pair itself.

SGSH catalyses a step that precedes the step catalysed by GALNS [PMID 39554, 1755850, 1794986, 1953646, 2111707, 3143362 and 9 more]; GLB1 [PMID 39554, 1755850, 1794986, 1953646, 2111707, 3143362 and 9 more]; NEU1 [PMID 39554, 1755850, 1794986, 1953646, 2111707, 3143362 and 9 more]; STS [PMID 1606923, 2969800, 7493035, 8993162, 9405287, 10049998 and 1 more].
SGSH controls production of sulfate [PMID 7493035, 8993162, 9285796, 9405287].